dehydroascorbide(1-) (Homo sapiens): relations recorded in HumanCyc
The pairs below are inferred automatically from reactions and complexes. Any citations are for those, not for the pair itself.

dehydroascorbide(1-) is produced from hydrogen peroxide.
dehydroascorbide(1-) is used to produce 2,3-diketogulonate [PMID 9296457]; dehydroascorbate (bicyclic form).